Organism: Streptococcus suis 05ZYH33
Source: RegPrecise 3
Regulator type: RNA regulatory element
Size: 3 genes in 1 operons
Method: comparative genomics reconstruction; positions are relative to the first gene's start codon

Regulated operons:
Operon pheS-paiA-pheT
  Element: AAAAACAGCCTTGAT... at -162 (score 23)
  pheS (SSU05_1152): Phenylalanyl-tRNA synthetase alpha chain (EC 6.1.1.20)
  paiA (SSU05_1151): acetyltransferase, GNAT family
  pheT (SSU05_1150): Phenylalanyl-tRNA synthetase beta chain (EC 6.1.1.20)

Regulon: T-box(Phe) regulon
Biological process: Amino acid metabolism
Effector: Phe-tRNA
Regulator family: RF00230
Regulog: T-box(Phe) - Streptococcaceae
